Pathway figure: Thrombin cleaves the amino-terminal domain of PAR1 and triggers intracellular signaling
Paper: Neuro-Coagulopathy: Blood Coagulation Factors in Central Nervous System Diseases. Ciro De Luca, et al. Int J Mol Sci. 2017 Oct;18(10):2128. PMC5666810, F2
Text mining of the figure suggests these Homo sapiens genes: MMP9, IL1B, MTOR, RHOA

Caption: Thrombin cleaves the amino-terminal domain of PAR1 and triggers intracellular signaling. The residual 41 amino acid peptide is called parstatin. PAR1 can be associated with Gαq, Gαi/o, or Gα12/13 proteins. Gαq activates phospholipase C β (PLC β), which catalyzes the formation of inositol trisphosphate (IP3) and diacylglycerol (DAG), which in turn activates protein kinase C (PKC). Gαi blocks adenylyl cyclase and reduces cyclic adenosine monophosphate (cAMP). Gα12/13 is associated with guanine exchange factors and activates RhoA. βγ subunits activate the phosphatidylinositol 3 kinase (PI3K) pathway, leading to the production of MMP9, IL-1β, and TNFα. This is the “classic” PAR1 activation, and in this scenario β arrestin 2 (βarr2) remains inactive.
